SynGO synapse annotation of Sdc2
GO-CAM causal activity model. Organism: Rattus norvegicus.
Rationale: "Syndecan-2 is important for dendritic spine formation". Knockdown with shRNA reduces formation of protrusions from dendrites (Fig. 1). Syndecan-2 positive protrusion opposed by structures contained the presynaptic marker synaptophysin (Fig. 10A). Syndecan-2 acts via neurofibromin-Ena/VASP signaling pathway on dendritic spinogenesis (Fig. 10). Experimental description: Hippocampal neuronal cultures were performed as described previously (Wang et al., 2004; Lin et al., 2006). In the former paper it is mentioned that "Hippocampal neurons from embryonic day 18-20 rat brains were dissociated and cultured in Neurobasal medium,..." PMID: 15066269
Gene products: Sdc2

Annotated activities:
1. activity of Sdc2 [RNAi, cell-based assay, confocal microscopy, immunodetection assay: PMID 17548511]
   part of: regulation of synapse assembly (occurs in glutamatergic synapse (part of hippocampal formation)) [PMID 17548511]